BBS1: pathway-derived functional interactions
Reactome functional interaction network. Organism: Homo sapiens.

- BBS1 inhibits (-) [inhibition, same complex, shared input] ARL6, SSTR3.
- BBS1 is acted on by [activation] BBS10, BBS12, CCT2, CCT3, CCT4, CCT5, CCT8, MKKS, TCP1.
- BBS1 is functionally linked, without direction, to [same complex, same reaction, shared input] LZTFL1.
- BBS1 is functionally linked, without direction, to [same complex, shared input] BBIP1, BBS2, BBS4, BBS5, BBS7, BBS9, RAB3IP, TTC8.